XRCC2: pathway-derived functional interactions
Reactome functional interaction network. Organism: Homo sapiens.

- XRCC2 is acted on by [catalysis, same complex, shared input] BLM, RMI1, RMI2, TOP3A.
- XRCC2 is acted on by [catalysis] EME1, GEN1, MUS81, RTEL1, SLX1A, SLX4, SPIDR.
- XRCC2 is functionally linked, without direction, to [same complex, same reaction, shared input] FIGNL1, FIRRM.
- XRCC2 is functionally linked, without direction, to [same complex, shared input] ATM, BARD1, BRCA1, BRCA2, BRIP1, DNA2, EXO1, KAT5, MRE11, NBN, PALB2, RAD50, RAD51, RAD51AP1, RAD51B, RAD51C, RAD51D, RBBP8, SEM1, WRN, XRCC3.